D-alanyl-D-alanine-carboxypeptidase/endopeptidase AmpH (ampH, b0376, UniProt P0AD70)

Organism: Escherichia coli K-12 MG1655
EC: 3.4.-.-
General function: regulation of cell shape
Specific function: Hydrolyzes the cross-linked dimers tetrapentapeptide (D45) and tetratetrapeptide (D44). Removes the terminal D-alanine from muropeptides and disaccharide pentapeptide M5 with a C-terminal D-Ala-D-Ala dipeptide. Associated with recycling and remodeling of peptidoglycan (PG). Also displays a low beta-lactamase activity.

Gene Ontology
Function: carboxypeptidase activity; cell wall organization; endopeptidase activity; penicillin binding; peptidoglycan catabolic process; plasma membrane; regulation of cell shape